FA and LC-PUFA synthesis in P
Pathways of Lipid Metabolism in Marine Algae, Co-Expression Network, Bottlenecks and Candidate Genes for Enhanced Production of EPA and DHA in Species of Chromista. Alice Mühlroth, et al. Mar Drugs. 2013 Nov;11(11):4662-4697. PMC3853752, Figure 5

Overview of FA and LC-PUFA synthesis in P. tricornutum. Shown are the hypothetical de novo fatty acid synthesis (FAS) and the HTA (16:3n-4) synthesis plastidial (green) and the EPA (20:5n-3) synthesis at the ER membrane (blue) with further incorporation at the sn-1 and sn-2 position of glycosylglycerides (in plastid or Kennedy pathway in ER). Purple: Long chain acyl-coenzyme A (CoA) synthetases (LACS), lysophospholipid acyltransferases (LPLAT), acyl-CoA:glycerol-3-phosphate acyltransferase (GPAT) and acyl-CoA:lysophosphatidic acyltransferase (LPAAT), phosphatidic acid phosphatase (PAP), elongases (Elo) and desaturases (ΔD or ωD); Red: putative genes, enzymes encoded by genes that have been identified are marked in bold. The other genes are predicted for EPA synthesis from transcriptional data. The co-factors for the desaturases are not indicated. At the ER, the FA are available as acyl-CoA or linked to a glycerol-backbone such as PC indicated by . MGDG is indicated by a glycerol-backbone with a framed G. Before and after elongation, the FA has to be de-linking and re-linking from the glycerol-backbone indicated with two consecutive arrows.Question marks indicate that the reaction and the involved enzymes are not predicted. Modified after [,].
